Etrasimod
KEGG drug group DG02444

Class:
Metabolizing enzyme substrate
DG02918  CYP2C8 substrate
DG01642  CYP2C9 substrate
DG01639  CYP2C19 substrate
DG02954  CYP2J2 substrate
DG01633  CYP3A/CYP3A4 substrate
DG02913  CYP3A4 substrate
DG02924  UGT substrate

Members:
D10930  Etrasimod (USAN)
D10931  Etrasimod arginine (USAN); Etrasimod L-arginine (JAN)  <JP/US>

Comment:
ATC code: L04AE05
